ZDHHC23 (Homo sapiens): relations recorded in Comparative Toxicogenomics Database
Pathway Commons computed the links between genes from records about chemicals. Many just mean that two genes share a chemical or a treatment in the cited papers.

ZDHHC23 has its expression controlled by NOG [PMID 27188386]; PIK3CA [PMID 20453058]; TGFB1 [PMID 30165855].
ZDHHC23 is affected by 17beta-estradiol [PMID 30165855]; 2,3,7,8-tetrachlorodibenzodioxine [PMID 21632981]; CGP 52608 [PMID 28238834]; N(alpha)-methyl-L-tryptophan [PMID 31054353]; all-trans-retinoic acid [PMID 21934132, 23830798]; aristolochic acid A [PMID 33212167]; bisphenol A [PMID 29275510]; caffeine [PMID 35688186]; cisplatin [PMID 27392435]; cyclosporin A [PMID 25562108]; dorsomorphin [PMID 27188386]; fulvestrant [PMID 31601247]; hydrogen peroxide [PMID 20044591]; leflunomide [PMID 28988120]; permethrin [PMID 37047231]; quercetin [PMID 21632981]; sodium dodecyl sulfate [PMID 31734321]; temozolomide [PMID 31758290]; triclosan [PMID 30510588]; valproic acid [PMID 19101580, 23179753, 24383497, 27188386, 28001369, 29154799].
ZDHHC23 is in a complex with RORA.